Organism: Homo sapiens
Source: CORUM
Cell line: HeLa cells
Purification: anti tag coimmunoprecipitation; cosedimentation through density gradient
Reference: PMID 20360068

Subunits (9):
- ANAPC1 (anaphase promoting complex subunit 1): Anaphase-promoting complex subunit 1
- ANAPC16 (anaphase promoting complex subunit 16): Anaphase-promoting complex subunit 16
- ANAPC2 (anaphase promoting complex subunit 2): Anaphase-promoting complex subunit 2
- ANAPC4 (anaphase promoting complex subunit 4): Anaphase-promoting complex subunit 4
- ANAPC5 (anaphase promoting complex subunit 5): Anaphase-promoting complex subunit 5
- ANAPC7 (anaphase promoting complex subunit 7): Anaphase-promoting complex subunit 7
- CDC16 (cell division cycle 16): Cell division cycle protein 16 homolog
- CDC23 (cell division cycle 23): Cell division cycle protein 23 homolog
- CDC27 (cell division cycle 27): Cell division cycle protein 27 homolog

Complex: APC/C-ANAPC16 complex
Immunoblot experiments show that ANAPC16 (C10orf104) is present throughout the cell cycle, and density gradient centrifugation experiments indicate that most of ANAPC16 is associated with the APC/C.
